Category: Peripherical blood lymphocytes
Organism: Homo sapiens
Source: UniProt tissue, tissue

Members (2):
1. APOBEC3C, EBAG9